AIR2 (SGD:S000002334)
Organism: Saccharomyces cerevisiae S288C
Type: Gene Ontology causal activity model

Annotated activities:
- AIR2 has RNA binding [direct assay: PMID 22402490]
- AIR2 acts in tRNA modification [mutant phenotype: PMID 22319136]
- AIR2 acts in nuclear polyadenylation-dependent snoRNA catabolic process [genetic interaction: PMID 15935758]
- AIR2 acts in TRAMP-dependent tRNA surveillance pathway [direct assay: PMID 15828860]
- AIR2 acts in nuclear polyadenylation-dependent rRNA catabolic process [genetic interaction: PMID 18007593]
- AIR2 acts in nuclear polyadenylation-dependent snRNA catabolic process [genetic interaction: PMID 15935758]
- AIR2 acts in nuclear mRNA surveillance of mRNA 3'-end processing [genetic interaction: PMID 17410208]
- AIR2 acts in nuclear polyadenylation-dependent CUT catabolic process [genetic interaction: PMID 18591258]
- AIR2 has protein-macromolecule adaptor activity [mutant phenotype: PMID 22402490]
- AIR2 has zinc ion binding [automatically integrated combinatorial: PMID 30358795]
Other statements:
- AIR2 (contributes to 3'-5' RNA helicase activity) [direct assay: PMID 22532666]
- AIR2 (contributes to poly(A) RNA polymerase activity) [direct assay: PMID 15935759]
- AIR2 (located in nucleolus) [direct assay: PMID 16541108]
- AIR2 (part of TRAMP complex) [direct assay: PMID 15935758]
- poly(A) RNA polymerase activity